RHEA:52776: camalexin synthase

Enzyme classification: EC 1.14.19.52, camalexin synthase
Equation: 2-(L-cystein-S-yl)-2-(1H-indol-3-yl)-acetonitrile + 2 reduced [NADPH--hemoprotein reductase] + 2 O2 = camalexin + hydrogen cyanide + 2 oxidized [NADPH--hemoprotein reductase] + CO2 + 4 H2O + 2 H(+)
Left side:
- 2-(L-cystein-S-yl)-2-(1H-indol-3-yl)-acetonitrile [L-Cys(IAN) zwitterion]: CHEBI:79191; formula C13H13N3O2S, charge 0; SMILES N#CC(SC[C@H]([NH3+])C(=O)[O-])c1c[nH]c2ccccc12
- 2 x reduced [NADPH--hemoprotein reductase]: GENERIC:11964; reactive part FMNH2 (CHEBI:57618)
- 2 x O2 [dioxygen]: CHEBI:15379; formula O2, charge 0; SMILES O=O
Right side:
- camalexin: CHEBI:22990; formula C11H8N2S, charge 0; SMILES c1ccc2c(-c3nccs3)c[nH]c2c1
- hydrogen cyanide: CHEBI:18407; formula CHN, charge 0; SMILES C#N
- CO2 [carbon dioxide]: CHEBI:16526; formula CO2, charge 0; SMILES O=C=O
- 2 x oxidized [NADPH--hemoprotein reductase]: GENERIC:11965; reactive part FMN (CHEBI:58210)
- 2 x H(+) [hydron]: CHEBI:15378; formula H, charge 1; SMILES [H+]
- 4 x H2O [water]: CHEBI:15377; formula H2O, charge 0; SMILES O
Reaction SMILES (left to right): N#CC(SC[C@H]([NH3+])C(=O)[O-])/C1=C/NC2=CC=CC=C21.CC1=C(C)C=C2C(=C1)NC1=C(NC(=O)NC1=O)N2C[C@H](O)[C@H](O)[C@H](O)COP(=O)([O-])[O-].CC1=C(C)C=C2C(=C1)NC1=C(NC(=O)NC1=O)N2C[C@H](O)[C@H](O)[C@H](O)COP(=O)([O-])[O-].O=O.O=O>>C1=CC=C2C(=C1)NC=C2C1=NC=CS1.C#N.CC1=C(C)C=C2C(=C1)/N=C1/C(=O)[N-]C(=O)N=C1N2C[C@H](O)[C@H](O)[C@H](O)COP(=O)([O-])[O-].CC1=C(C)C=C2C(=C1)/N=C1/C(=O)[N-]C(=O)N=C1N2C[C@H](O)[C@H](O)[C@H](O)COP(=O)([O-])[O-].O=C=O.[H]O[H].[H]O[H].[H]O[H].[H]O[H].[H+].[H+]
Status: approved, chemically balanced.
Cross-references: MetaCyc RXN-18199; KEGG R11813
Comment: Multi-step reaction: RHEA:10452 and RHEA:34807

Enzymes curated in Swiss-Prot (1 proteins, 1 organisms):
- Arabidopsis thaliana (Mouse-ear cress): CYP71B15, Bifunctional dihydrocamalexate synthase/camalexin synthase (Q9LW27; physiological direction left-to-right; experimental; PMID:16766671, PMID:19567706)

Literature: PMID:16766671, PMID:17220363, PMID:19567706, PMID:21712415
